MNXR120932: reaction in the MetaNetX namespace

Reaction: (31R)-8-ethyl-71,71-dihydroxy-12-methylbacteriochlorophyllide c (MNXM1096778) = (31R)-8-ethyl-71-12-methylbacteriochlorophyllide c (MNXM163624) + H2O (WATER)
Not balanced or not checked.

The same reaction in each source database:
- MetaCyc RXN-17460: (31R)-8-ethyl-71,71-dihydroxy-12-methylbacteriochlorophyllide c => (31R)-8-ethyl-12-methylbacteriochlorophyllide e + H2O
